# SMARCC2 (SWI/SNF related BAF chromatin remodeling complex subunit C2)

Organism: Homo sapiens
Source: PhosphoSitePlus regulatory sites

Modified sites with a known effect (1):
- S969 phosphorylation: PPALPPGsQPIPPTG | function: molecular association, regulation | process: chromatin organization, altered | protein binding: MCPH1 (induced) | note: interaction enhanced after DNA damage with ionizing radiation | PMID 19525936

Protein type: DNA-binding; Transcription, coactivator/corepressor
UniProt: Q8TAQ2
